# High-throughput cluster 199
Organism: Saccharomyces cerevisiae S288C
Source: YHTP2008, clusters from affinity purification and mass spectrometry

Subunits:
MLH1
MLH2
PMS1

Related known complex: Mlh1p-Mlh2p-Pms1p complex